BioModels BIOMD0000000790: Alvarez2019 - A nonlinear mathematical model of cell-mediated immune response for tumor phenotypic heterogeneity

Publication: PMID 30930063
Annotated as: GO:0002418

This is a non-linear mathematical model of cancer immunosurveillance that takes into account intratumoral phenotypic heterogeneity, such as differential expression of cell surface receptors and growth factors, according to cell-mediated immune responses. The model describes phenomena that have also been observed in vivo, such as tumor dormancy, cancer immunoediting, and a strong sensitivity to initial conditions.

Compartments: compartment (size 1) NCIT:C94498

Species
- T_1: initial 8e+07; CL:0001063
- T_2: initial 2e+07; CL:0001063
- E_1_Innate: initial 1.05e+07; CL:0000623; CL:0001065
- E_2_Adaptive: initial 0; CL:0000084

Reactions
1. Tumor_Growth_1: (nothing) => T_1
   rate = compartment * Function_for_Tumor_Growth_1(a, T_1, b)
   NCIT:C18081
2. Tumor_Growth_2: (nothing) => T_2
   rate = compartment * Function_for_Tumor_Growth_2(a, p, T_2, b)
   NCIT:C18081
3. Tumor_Killing_T1_E1: T_1 => (nothing)
   modifier: E_1_Innate (raises the rate)
   rate = compartment * Function_for_Tumor_Killing_T1_E1(mu, E_1_Innate, T_1)
   GO:0002420
4. Tumor_Killing_T1_E2: T_1 => (nothing)
   modifier: E_2_Adaptive (raises the rate)
   rate = compartment * Function_for_Tumor_Killing_T1_E2(beta, E_2_Adaptive, T_1)
   GO:0002419
5. Tumor_Competition_1: T_1 => (nothing)
   modifier: T_2 (raises the rate)
   rate = compartment * Function_for_Tumor_Competition_1(nu, T_1, T_2)
   GO:0035212
6. Tumor_Competition_2: T_2 => (nothing)
   modifier: T_1 (raises the rate)
   rate = compartment * Function_for_Tumor_Competition_2(r, nu, T_1, T_2)
   GO:0035212
7. Tumor_Killing_T2_E1: T_2 => (nothing)
   modifier: E_1_Innate (raises the rate)
   rate = compartment * Function_for_Tumor_Killing_T2_E1(q, E_1_Innate, T_2, mu)
   GO:0002420
8. E1_Production_Constant: (nothing) => E_1_Innate
   rate = compartment * Constant_flux__irreversible(c_1)
   NCIT:C18081
9. E1_Death: E_1_Innate => (nothing)
   rate = compartment * c_2 * E_1_Innate
   GO:0008219
10. E1_Depletion: E_1_Innate => (nothing)
   modifiers: T_1 (raises the rate), T_2 (raises the rate)
   rate = compartment * Function_for_E1_Depletion(c_3, T_1, T_2, E_1_Innate)
   GO:0008219
11. E1_Recruitment: (nothing) => E_1_Innate
   modifiers: T_1 (raises the rate), T_2 (raises the rate)
   rate = compartment * Function_for_E1_Recruitment(c_4, T_1, s, T_2, E_1_Innate, c_5)
   GO:0030101
12. E2_Recruitment: (nothing) => E_2_Adaptive
   modifiers: T_1 (raises the rate), E_1_Innate (raises the rate)
   rate = compartment * Function_for_E2_Recruitment(d_1, T_1, E_1_Innate)
   GO:0072683
13. E2_Depletion: E_2_Adaptive => (nothing)
   modifier: T_1 (raises the rate)
   rate = compartment * Function_for_E2_Depletion(d_2, T_1, E_2_Adaptive)
   GO:0008219
14. E2_Death: E_2_Adaptive => (nothing)
   rate = compartment * d_3 * E_2_Adaptive
   GO:0008219

Rules and equations
- T_Total = T_1 + T_2

Functions
- Constant_flux__irreversible(v) = v
- Function_for_Tumor_Growth_1(a, T_1, b) = a * T_1 * (1 - b * T_1)
- Function_for_E1_Depletion(c_3, T_1, T_2, E_1) = c_3 * (T_1 + T_2) * E_1
- Function_for_Tumor_Killing_T1_E1(mu, E_1, T_1) = mu * E_1 * T_1
- Function_for_E2_Recruitment(d_1, T_1, E_1) = d_1 * T_1 * E_1
- Function_for_E2_Depletion(d_2, T_1, E_2) = d_2 * T_1 * E_2
- Function_for_Tumor_Competition_1(nu, T_1, T_2) = nu * T_1 * T_2
- Function_for_E1_Recruitment(c_4, T_1, s, T_2, E_1, c_5) = c_4 * (T_1 + s * T_2) * E_1 / (c_5 + T_1 + T_2)
- Function_for_Tumor_Killing_T1_E2(beta, E_2, T_1) = beta * E_2 * T_1
- Function_for_Tumor_Killing_T2_E1(q, E_1, T_2, mu) = mu * q * E_1 * T_2
- Function_for_Tumor_Competition_2(r, nu, T_1, T_2) = r * nu * T_1 * T_2
- Function_for_Tumor_Growth_2(a, p, T_2, b) = a * p * T_2 * (1 - b * T_2)

Parameters
a = 0.514; b = 2e-09; mu = 1.101e-07; beta = 1.101e-10; nu = 1.101e-09; c_1 = 13000; c_2 = 0.0412; c_3 = 3.422e-10; c_4 = 0.1245; c_5 = 2.0193e+07; d_1 = 1.1e-07; d_2 = 3.42e-10
d_3 = 0.02; p = 0.35; q = 1; r = 1.5; s = 1